Causal activity model. Organism: Danio rerio.

1. activity of mns1 [PMID 39007638]
   is causally upstream of or within axoneme assembly [PMID 39007638]

2. activity of cfap53 [PMID 39007638]
   is causally upstream of or within axoneme assembly [PMID 39007638]

Gene products: cfap53, mns1

Model: Axoneme assembly in motile cilia enabled by mns1 Drer